# The Transmembrane Protein 223 (TMEM223) Family (TC 8.A.115)

Transporter Classification Database family. Class 8: Accessory Factors Involved in Transport; subclass 8.A: Auxiliary transport proteins. 20 transport systems.

8.A.115.1.1  TMEM223 protein of 202 aas and 2 TMSs. It negatively regulates the activity of the calcium channel, Cav2.2 (Mallmann et al. 2019).
  Example: TMEM223 of Homo sapiens
  Protein: TMEM223 (A0PJW6) - Transmembrane protein 223 - Homo sapiens (Human) - 2 TMS - Membrane / Multi-pass membrane protein

8.A.115.1.2  Uncharacterized protein of 228 aas and 2 TMSs.
  Example: UP of Coemansia pectinata
  Protein: KAJ2755559.1 - hypothetical protein GGI19_001569 - Coemansia pectinata - 2 TMS

8.A.115.1.3  TMEM homologue of 273 aas and 2 TMSs.
  Example: TMEM223 homologue of Batrachochytrium salamandrivorans
  Protein: OON08367.1 - hypothetical protein BSLG_02350 - Batrachochytrium salamandrivorans - 2 TMS

8.A.115.1.4  Uncharacterized TMEM223 protein of 227 aas and 2 TMSs.
  Example: UP of Lichtheimia corymbifera
  Protein: CDH52392.1 - hypothetical protein RO3G_02260 - Lichtheimia corymbifera JMRC:FSU:9682 - 2 TMS

8.A.115.1.5  Uncharacterized homologue of TMEM223 protein of 239 aas and 2 TMSs.
  Example: UP of Polistes canadensis
  Protein: XP_014611876.1 - PREDICTED: uncharacterized protein LOC106791039 - Polistes canadensis - 2 TMS

8.A.115.1.6  Transmembrane protein 223, TMEM223 of 246 aas and 2 TMSs
  Example: TMEM223 of Bactrocera oleae
  Protein: XP_014086149.1 - PREDICTED: transmembrane protein 223 - Bactrocera oleae - 2 TMS

8.A.115.1.7  Uncharacterized TMEM223 homologue of 263 aas and 2 TMSs/
  Example: UP of Diaphorina citri
  Protein: XP_026683869.1 - uncharacterized protein LOC103515781 - Diaphorina citri - 2 TMS

8.A.115.1.8  Uncharacterized membrane protein of 235 aas and 2 TMSs.
  Example: UP of Brachionus plicatilis
  Protein: RNA30858.1 - transmembrane protein -like - Brachionus plicatilis - 2 TMS

8.A.115.2.1  Uncharacterized protein of 384 aas and 2 TMSs.
  Example: UP of Dallia pectoralis
  Protein: OQR89670 - OQR89670.1 hypothetical protein ACHHYP_06136 - Achlya hypogyna - 2 TMS

8.A.115.2.2  Uncharacterized protein of 243 aas and 2 TMSs.
  Example: UP of Tribonema minus
  Protein: KAG5184617.1 - hypothetical protein JKP88DRAFT_219623 - Tribonema minus - 2 TMS

8.A.115.2.3  Uncharacterized protein of 251 aas with 2 or 3 TMSs in a 1 + 2 TMS arrangement
  Example: UP of Guillardia theta
  Protein: XP_005822896.1 - hypothetical protein GUITHDRAFT_165859 - Guillardia theta CCMP2712 - 3 TMS

8.A.115.3.1  Uncharacterized protein of 231 aas and 4 TMSs in a 2 + 2 arrangement.
  Example: UP of Gracilibacillus lacisalsi
  Protein: WP_018930613 - WP_018930613.1 hypothetical protein - Gracilibacillus lacisalsi - 4 TMS

8.A.115.4.1  TMEM223 of 388 aas and 2 TMSs
  Example: T223 of Candida boidinii
  Protein: OWB63767.1 - hypothetical protein B5S29_g4776 [[Candida] boidinii] - [Candida] boidinii - 2 TMS

8.A.115.5.1  Uncharacterized protein of 247 aas and 2 TMSs
  Example: UP of Phlyctochytrium arcticum
  Protein: KAI9090809 - KAI9090809.1 hypothetical protein DFS34DRAFT_697751 - Phlyctochytrium arcticum - 2 TMS

8.A.115.5.2  Uncharacterized protein of 288 aas and 3 TMSs in a 2 + 1 TMS arrangement.
  Example: UP of Gorgonomyces haynaldii
  Protein: KAI8905181.1 - hypothetical protein EDD86DRAFT_249383 - Gorgonomyces haynaldii - 4 TMS

8.A.115.6.1  Uncharacterized protein of 224 aas and 2 TMSs.
  Example: UP of Cyanidioschyzon merolae strain 10D
  Protein: XP_005539440.1 - hypothetical protein CYME_CMT473C - Cyanidioschyzon merolae strain 10D - 2 TMS

8.A.115.6.2  Uncharacterized protein of 217 aas and 2 TMSs
  Example: UP of Cyanidiococcus yangmingshanensis
  Protein: KAF6005406.1 - hypothetical protein F1559_004917 - Cyanidiococcus yangmingshanensis - 2 TMS

8.A.115.6.3  Uncharacterized protein of 258 aas and 2 TMSs
  Example: UP of Monosiga brevicollis MX1
  Protein: XP_001748139.1 - uncharacterized protein MONBRDRAFT_10360 - Monosiga brevicollis MX1 - 1 TMS

8.A.115.7.1  Uncharacterized protein on 211 aas and 2 TMSs.
  Example: UP of Synchytrium endobioticum
  Protein: TPX40645.1 - hypothetical protein SeLEV6574_g06505 - Synchytrium endobioticum - 2 TMS

8.A.115.8.1  Mitochondrial membrane protein, TMEM186-like protein, implicated in respiratory complex assembly, of 276 aas and 2 TMSs.
  Example: TMEM186 of Schizosaccharomyces osmophilus
  Protein: WBW72430.1 - mitochondrial membrane protein, TMEM186-like protein, implicated in respiratory complex assembly - Schizosaccharomyces osmophilus - 4 TMS